MAP3K4 (Homo sapiens): relations recorded in PhosphoSitePlus

MAP3K4 controls phosphorylation of HOXA10 [PMID 36216824].